Caption: Proposed urea assimilatory pathway in Arabidopsis. Urea is synthesized inside mitochondria during Arg degradation via arginase in the Orn or urea cycle. Arginase-derived urea is then exported to cytoplasm and hydrolyzed by urease. Urea-derived ammonium is assimilated into Gln via GS; then, GOGAT catalyzes the formation of Glu via the GS-GOGAT cycle. AAT, Asp aminotransferase; AL, arginosuccinate lyase; AS, arginosuccinate synthetase; ASN, Asn synthetase; GDH, Glu dehydrogenase; NiR, nitrite reductase; NR, nitrate reductase; OCT, Orn carbamyl transferase.
Paper: Physiological and Transcriptomic Aspects of Urea Uptake and Assimilation in Arabidopsis Plants. Patricia Mérigout, et al. Plant Physiol. 2008 Jul;147(3):1225-1238. PMC2442537, F6
Pathway figure: Proposed urea assimilatory pathway in Arabidopsis
